Caption: The RXFP2 receptor consists of a low-density lipoprotein (LDLa), 10 leucine rich repeat domains (LRR) and 7 transmembrane helical domains (TM). The mature INSL3 hormone is formed by a B-chain and A-chain joined by disulfide bonds. The predicted INSL3/RXFP2 binding model shows a B-chain high affinity-binding site in the LRR (bold arrow), as well as an A-chain low affinity-binding site in the extracellular loops of the TM (dotted arrow). After binding, the Linker region helps direct the LDLa module towards the extracellular loops of the TM to activate the receptor, together with the N-terminal region of the INSL3 A-chain (lightning symbol). INSL3 activates the RXFP2 receptor causing coupling to the Gαs subunit, which activates adenylyl cyclase and increases cAMP levels. This signaling mechanism has been proven in mouse Leydig and C2C12 cells, rat gubernacular cells, MG63 cells and primary human osteoblasts. cAMP downstream signaling through phosphorylation of AKT, mTOR, and S6 has been found in C2C12 cells, as well as activation of the MAPK/ERK pathway in primary human osteoblasts. In rat female and male germ cells, INSL3 activation of RXFP2 has been shown to cause coupling to the GαoB subunit, which inhibits adenylyl cyclase and decreases cAMP levels. INSL3 structure is from PDBe (entry 2H8B).
Paper: Diverse Functions of Insulin-Like 3 Peptide. Maria Esteban-Lopez, et al. J Endocrinol. ;247(1):R1-R12. PMC7453995, F1
Pathway figure: INSL3/RXFP2 binding-activation model and signaling mechanisms
